Drug: Gallium citrate Ga 67 (USP)
KEGG drug D01936
Also called: Gallium (67Ga) citrate (INN); Gallium (67Ga) citrate injection (JP18); Neoscan (TN)

## Properties
  Formula: C6H5O7. Ga
  Exact mass: 255.9317
  Mol weight: 258.82

## Efficacy
  Diagnostic aid (tumor, inflammaotry), Radioactive agent

## Classification
  Anatomical Therapeutic Chemical (ATC) classification > V VARIOUS > V09 DIAGNOSTIC RADIOPHARMACEUTICALS > V09H INFLAMMATION AND INFECTION DETECTION > V09HX Other diagnostic radiopharmaceuticals for inflammation and infection detection > V09HX01 Gallium (67Ga) citrate
  Therapeutic category of drugs in Japan > 4  Agents affecting cellular function > 43  Radioactive drugs > 430  Radioactive drugs > 4300  Radioactive drugs
  Drugs listed in the Japanese Pharmacopoeia > Chemicals

## Comment
  Diagnostic aid (radiopaque medium)
  Therapeutic category: 4300
  ATC code: V09HX01
  Product: D01936<JP/US>

## Cross-references
  CAS: 41183-64-6
  PubChem: 7848998
  ChEBI: 31645
  LigandBox: D01936
  NIKKAJI: J320.019A
